Lipoic acid Drug Metabolism Action Pathway (PW144301)

Organism: Homo sapiens
Category: Drug Action

Compounds and other labels in the diagram
Lipoic Acid